# SDCCAG8
Organism: Homo sapiens
Identifier: Q86SQ7
Protein name: Serologically defined colon cancer antigen 8

Regulation collected from pathway and interaction resources:
- AR (Androgen receptor) regulates transcription of SDCCAG8 [HTRIdb; PMID 20610535]
- FOXP3 (Forkhead box protein P3) regulates transcription of SDCCAG8 [HTRIdb; PMID 20554955]
- TRIM28 (Transcription intermediary factor 1-beta) regulates transcription of SDCCAG8 [PAZAR; PMID 17542650]
- Binding partners, no direction known: RABEP2 [HINT, IntAct; PMID 27224062, 33961781]; TSC1 [InnateDB, SPIKE; PMID 17355907]

Intercellular roles and location: intracellular